Relations of Homo sapiens trans-4-coumarate in Recon X, through Pathway Commons
The pairs below are inferred automatically from reactions and complexes. Any citations are for those, not for the pair itself.

trans-4-coumarate is produced from 3-(4-hydroxyphenyl)lactate [PMID 11583838, 12232327].
trans-4-coumarate is used to produce 4-coumaroyl-CoA(4-) [PMID 11583838, 12232327]; adenosine 5'-monophosphate [PMID 11583838, 12232327]; trans-caffeate.
trans-4-coumarate reacts with coenzyme A(4-) [PMID 11583838, 12232327].